MNXR168675: reaction in the MetaNetX namespace

Reaction: dodecanoate + sphinganine = N-(dodecanoyl)-sphinganine + H2O
Mass and charge balanced.
Compounds:
- dodecanoate (MNXM402; chebi:18262), C12H23O2, charge -1, SMILES CCCCCCCCCCCC(=O)[O-]
- sphinganine (MNXM733692; chebi:57817), C18H40NO2, charge 1, SMILES CCCCCCCCCCCCCCC[C@@H](O)[C@@H]([NH3+])CO
- N-(dodecanoyl)-sphinganine (MNXM46078; chebi:85261), C30H61NO3, charge 0, SMILES CCCCCCCCCCCCCCC[C@@H](O)[C@H](CO)NC(=O)CCCCCCCCCCC
- H2O (WATER; mnx:WATER), H2O, charge 0, SMILES [H]O[H]

The same reaction in each source database:
- Rhea 45448: N-(dodecanoyl)-sphinganine + H2O = dodecanoate + sphinganine
